Steryl-sulfatase (gene STS, UniProt P08842, HMDBP00493, locus Xp22.32); also called ASC, Arylsulfatase C, Steroid sulfatase, Steryl-sulfate sulfohydrolase

Organism: Homo sapiens
EC: 3.1.6.2
Location: Endoplasmic reticulum membrane; Multi-pass membrane protein
General function: Involved in catalytic activity
Specific function: Conversion of sulfated steroid precursors to estrogens during pregnancy.
Domains: Sulfatase (PF00884)

Reactions
reaction R03404 (experimental data)
reaction R08941 (experimental data)
reaction R08942 (experimental data)

Associated metabolites
Dehydroepiandrosterone sulfate; Dehydroepiandrosterone; Calcium; Sulfate; Water; Androsterone sulfate; Estrone sulfate; Estrone; Norelgestromin (PMID 15860265, 12711003, 15172700); Cholesterol; Cholesterol sulfate; Pregnenolone; 3beta-Hydroxypregn-5-en-20-one sulfate

Pathways
17-Beta Hydroxysteroid Dehydrogenase III Deficiency (SMP00356); Androgen and Estrogen Metabolism (SMP00068); Aromatase deficiency (SMP00565); Steroid hormone biosynthesis (map00140)

Gene Ontology
Biological process: post-translational protein modification; positive regulation of cell proliferation; phospholipid metabolic process; epidermis development; learning or memory; small molecule metabolic process; response to pH; glycosphingolipid metabolic process; response to estrogen stimulus; response to peptide hormone stimulus; skin development; female pregnancy; steroid catabolic process
Cellular component: endoplasmic reticulum membrane; endosome; Golgi apparatus; endoplasmic reticulum lumen; lysosome; plasma membrane; integral to membrane; nuclear envelope
Function: hydrolase activity, acting on ester bonds; catalytic activity; sulfuric ester hydrolase activity; hydrolase activity
Molecular function: steryl-sulfatase activity; metal ion binding
Process: metabolic process

References
PMID 14702039, PMID 15489334, PMID 2668275, PMID 3032454, PMID 3203382, PMID 2765556, PMID 12657638, PMID 1539590, PMID 9252398, PMID 10679952, PMID 10844566